Ligand: immepip
Type: synthetic organic

Targets:
- H3 receptor [Hrh3] (agonist, full agonist; pKi 9.8; mouse; PMID 12706455)
- H3 receptor [HRH3] (agonist, full agonist; pKi 8.8-9.7; human; PMID 10869375, 11284713, 12393057, 11179434, 14640553)
- H3 receptor [Hrh3] (agonist, full agonist; pKi 8.8-8.9; rat; PMID 10869375, 12393057)
- H4 receptor [HRH4] (agonist, full agonist; pKi 7.6-8.0; human; PMID 11179434, 14640553, 11179436)